A biosynthetic gene cluster
Organism: Bacillus nakamurai (NCBI taxon 1793963)
Biosynthetic class: ribosomal, RiPP
Locus: LSBA01000008.1, positions 16966-22797. Evidence linking the locus to the compound: Heterologous expression; Enzymatic assays; Knock-out studies
Annotation: completeness unknown, quality questionable.

Genes, in cluster order
AXI58_13735 (KXZ21036.1; 280 aa, - strand): hypothetical protein. predicted role: biosynthetic, additional
AXI58_13740 (KXZ21037.1; 871 aa, - strand): hypothetical protein. predicted role: biosynthetic; domains micKC, Pkinase, LANC_like
AXI58_13745 (KXZ21038.1; 217 aa, - strand): hypothetical protein
AXI58_13750 (KXZ21039.1; 283 aa, - strand): multidrug ABC transporter ATP-binding protein. predicted role: transport

References: PMID 35347143

This cluster makes bacinapeptin (MIBiG BGC0002700).

Compounds
bacinapeptin